KT182
Mus musculus, Comparative Toxicogenomics Database, MeSH C000630033

Effects on cell and tissue processes:
- KT182 inhibits the reaction [Cuprizone results in increased astrocyte cell migration], in Corpus Callosum, Microglia (PMID 30075103)
- KT182 inhibits the reaction [[Cuprizone results in increased inflammatory response] which affects astrocyte cell migration], in Corpus Callosum, Microglia (PMID 30075103)
- KT182 affects the reaction [Cuprizone results in increased inflammatory response], in Corpus Callosum (PMID 30075103)
- KT182 inhibits the reaction [[Cuprizone results in increased inflammatory response] which results in increased microglial cell migration], in Corpus Callosum, Microglia (PMID 30075103)
- KT182 inhibits the reaction [Cuprizone results in increased microglial cell migration], in Corpus Callosum, Microglia (PMID 30075103)
- KT182 inhibits the reaction [Cuprizone results in decreased myelination], in Corpus Callosum (PMID 30075103)
